Organism: Homo sapiens

Complexes listed under this subunit:
- NFY: [this subunit], NFYB, NFYC [CORUM, Compleat, ComplexPortal, PDB, SIGNOR, SPIKE, hu.MAP, hu.MAP2; PMID 9372932, 14755292, 15243141; PDB:8qu3, PDB:6qmq, PDB:4awl, PDB:8qu2, PDB:6qms, PDB:8qu4, PDB:6qmp]

Subunit: NFYA